Target: FBXO44
Organism: Homo sapiens
Identifier: Q9H4M3
Protein name: F-box only protein 44

Regulation collected from pathway and interaction resources:
Signalling regulators without a cited paper, each acts on FBXO44: ACVR1, BMPR1B, TGFBR1 [PhosphoPoint]
Binding partners, no direction known: BORCS6 [HuRI, IntAct; PMID 25416956]; SKP1 [BioGRID, HINT, HPRD, HuRI, InnateDB, IntAct, Lit-BM-17, SPIKE; PMID 20057081, 26460611, 10531035, 19159283, 33961781, 18203720, 25416956, 32296183, 17215248, 21640084, 25970626, 26186194, 27705803]

Intercellular roles and location: intracellular